Pathway figure: Prolyl hydroxylase domain proteins in bone metabolism
Paper: Role of prolyl hydroxylase domain proteins in bone metabolism. David Wolf, et al. Osteoporos Sarcopenia. 2022 Mar;8(1):1-10. PMC8987327, F5
Candidate Homo sapiens genes, from OCR of the figure and alias matching: BRD4, CDK9, TET1, TET2
Candidate Mus musculus genes, from OCR of the figure and alias matching: oh, Brd4, Hif1a, Cdk9, Tet1, Tet2

Caption: Canonical and non-canonical mechanisms of PHD2 action in target cells. In the presence of O2, Fe2+, vitamin C and α-ketoglutarate, PHD2 hydroxylates key proline residues in the oxygen-dependent degradation domain of HIF1α, and, thereby, induce degradation of HIF1α via ubiquitin proteosomal degradation pathway (canonical signaling). Besides hydroxylating HIF1α, PHD2 can also hydroxylate other targets such as 10–11 translocation dioxygenase (TET)1 and TET2 to induce their degradation (non-canonical). PHD2 hydroxylation of bromodomain-containing protein 4 (BRD4) can modify its interaction with other nuclear proteins to regulate BRD4-mediated transcriptional activity. PHD2 is also known to be localized in the nucleus and induce hydroxylation of methyl cytosine, and, thereby, regulate transcription of target genes epigenetically.
